Lophenol (cpd05725) in ModelSEED biochemistry

formula C28H48O, charge 0, mass 400.0; SMILES CC(C)CCC[C@@H](C)[C@H]1CC[C@H]2C3=CC[C@H]4[C@H](C)[C@@H](O)CC[C@]4(C)[C@H]3CC[C@]12C; InChIKey LMYZQUNLYGJIHI-SPONXPENSA-N

Synonyms: 4-Methylcholest-7-en-3-ol; 4alpha-Methyl-5alpha-cholest-7-en-3beta-ol; 4alpha-methyl-5alpha-cholest-7-en-3beta-ol

KEGG C08825; MetaCyc 4-ALPHA-METHYL-5-ALPHA; ChEBI 18378

Formed in:
- S-Adenosyl-L-methionine + Lathosterol <=> S-Adenosyl-homocysteine + H+ + Lophenol (rxn41333)
- 4alpha-methyl-cholesta-8-enol <=> Lophenol (rxn44265)
Consumed in:
- NADP + Lophenol <=> NADPH + H+ + 4alpha-Methyl-5alpha-cholest-7-en-3-one (rxn03961, EC 1.1.1.270)
- O2 + 2 H+ + Lophenol + 2 Fe(II)-[cytochrome b5] <=> H2O + 4alpha-hydroxymethyl-5alpha-cholest-7-en-3beta-ol + 2 Fe(III)-[cytochrome b5] (rxn55322)
- 3 O2 + 5 H+ + Lophenol + 6 Fe(II)-[cytochrome b5] <=> 4 H2O + 4alpha-carboxy-5alpha-cholest-7-en-3beta-ol + 6 Fe(III)-[cytochrome b5] (rxn55325)
- 3 O2 + 5 H+ + Lophenol + 6 FERROCYTOCHROME-B5 <=> 4 H2O + 3beta-Hydroxy-5alpha-cholest-7-ene-4alpha-carboxylate + 6 FERRICYTOCHROME-B5 (rxn58434)
- O2 + 2 H+ + Lophenol + 2 FERROCYTOCHROME-B5 <=> H2O + 2 FERRICYTOCHROME-B5 + 4alpha-hydroxymethyl-5alpha-cholest-7-en-3beta-ol (rxn59683)